Data on one enzyme class from the literature (BRENDA) (part 14 of 17)

pH range:
- broad range; Candida albicans [Dhillon 2003]
- 5-11.5 (within the pH range, CAMKIV maintains both its secondary and tertiary structures, along with its function, whereas significant aggregation is observed at acidic pH 2.0-4.5); Homo sapiens [Naz 2016a]

Temperature optimum:
- 22 °C (assay at); Physarum polycephalum [Nakamura 2005]
- 22 °C (assay at room temperature); Homo sapiens [Fischer 2013]
- 24 °C (assay at); Homo sapiens [Li 2005]
- 25 °C (assay at); Rattus norvegicus, Gallus gallus, Funaria hygrometrica, Homo sapiens [Hoshi 1989, Ikebe 1990, D'Souza 2003, Huynh 2011]
- 30 °C (activity assay); Mus musculus [Luo 2008]
- 30 °C (assay at); Rattus norvegicus, Aplysia californica, Gallus gallus, Xenopus laevis, Homo sapiens, Mus musculus, Sus scrofa, Candida albicans, Danio rerio, Medicago truncatula [Schulman 1985, Boulton 1991, Ngai 1984, Toscano 2005, Saneyoshi 2003, Ishikawa 2003, Song 2004, Oh 2004, Anderson 2004, Chow 2005, Robison 2005, Nishimura 2003, Yamamoto 2005, Dhillon 2003, Uboha 2007, Ishiguro 2006, Nimura 2010, Coultrap 2010, Coultrap 2014, Miller 2013]

pI:
- 5.78-5.9 (isoelectric focusing, multiple charge-variants); Gallus gallus, Bos taurus [Scott-Woo 1988]
- 7.2 (calculated from sequence); Danio rerio [Nimura 2010]
- 8.28 (estimated from amino acid sequence); Gallus gallus [Perez-Garcia 2008]

Thermal stability:
- 55 °C (cytosolic extract, 60 min, inactivation); Candida albicans [Dhillon 2003]
- 80 °C (2 min, inactivation); Xenopus sp. [Sturgill 1988]

Stability:
- activity of the purified enzyme is completely lost upon a freeze-thaw cycle; Funaria hygrometrica [D'Souza 2003]
- CaMKIIalpha clusters associated with lipid raft fraction are resistant to treatment with methyl-beta-cyclodextrin and subsequent cold Triton X-100, which suggests the stabilization of CaMKIIalpha cluster-associated lipid rafts; Homo sapiens [Suzuki 2008]
- purified enzyme binds tightly to caldesmon, binding is abolished by high concentrations of Mg2+; Gallus gallus [Ikebe 1990]
- purified enzyme preparation is stable to freeze-thawing; Gallus gallus [Ngai 1985]

Storage:
- 25°C, purified enzyme, increased activity at day 1 to 9, rapid loss within day 10, activity is completely lost upon a freeze-thaw cycle; Funaria hygrometrica [D'Souza 2003]

Organic solvents:
- n-propanol (for extraction and as additive at 5% to the activity assay buffer); Funaria hygrometrica [D'Souza 2003]

Crystal structure:
- crystal structure of calcium/calmodulin-dependent protein kinase I in the autoinhibited form; Rattus norvegicus [Goldberg 1996]
- hanging drop vapor diffusion method at 20°C, crystal structure of the catalytic kinase domain of the human CaMKKbeta isoform complexed with its selective inhibitor 7H-benzimidazo(2,1-a)benz(de)isoquinoline-7-one-3-carboxylate (i.e. STO-609). The crystal belongs to the primitive orthorhombic space group P2(1)2(1)2(1) with unit cell constants of a = 69.4 A, b = 77.2 A, c = 84.3 A; Homo sapiens [Kukimoto-Niino 2011]

Cloning:
- bacterial expression; Saccharomyces cerevisiae [Ohya 1991]
- CaM-K1delta, DNA and amino acid sequence determination and analysis, expression of GST-tagged wild-type and mutant enzyme in Escherichia coli strain JM109, transient expression of HA-tagged CaM-K1delta 1-296 Ca2+/calmodulin-independent mutant in HeLa and COS-7 cells; Homo sapiens [Ishikawa 2003]
- CaMKI isozyme expression analysis; Mus musculus, Rattus norvegicus [Kamata 2007b]
- CaMKIgamma, DNA and amino acid sequence determination and analysis, expression as GFT-tagged protein in COS-7 cells with localization in the Golgi apparatus and the plasma membrane; Mus musculus [Takemoto-Kimura 2003]
- CaMKIgamma, DNA and amino acid sequence determination and analysis, expression in COS-7 cells; Homo sapiens [Takemoto-Kimura 2003]
- CaMKIgamma1 and CaMKIgamma2, DNA and amino acid sequence, and genomic structure determination and analysis, expression of FLAG-tagged enzymes in COS_7 cells, hippocampal neurons, and NG108-15 cells in the cytoplasm and neurites, not in the nucleus; Rattus norvegicus [Nishimura 2003]
- CaMKII isozymes and splicing variants, DNA and amino acid sequence determination and analysis, gene structure and genomic organization of isozyme beta; Rattus norvegicus [Yamauchi 2005]
- CaMKII, DNA and amino acid sequence determination and analysis, gene structure and genomic organization; Drosophila melanogaster [Yamauchi 2005]
- characterization of a cDNA clone; Rattus norvegicus [Cho 1994]
- cloning and recombinant expression of functionally active CAMKIV kinase domain; Homo sapiens [Naz 2016a]
- cNA library construction and screening, DNA and amino acid sequence determination and analsis, expression in Escherichia coli strain BL21(DE3) with or without His-tag; Physarum polycephalum [Nakamura 2005]
- coexpression of GST-tagged enzyme with GST-tagged Cav2.1 channels in transfected tsA-201 cells and GST affinity pulldown assay, recombinant expression of MBP-fusion enzyme in Escherichia coli strain BL21; Homo sapiens [Magupalli 2013]
- construction of a cDNA library, CaMK1 DNA and amino acid sequence determination and analysis, genetic organization, expression of wild-type and mutant CaMK1s in Escherichia coli; Nicotiana tabacum [Ma 2004]
- determination of the complete cDNA sequence of the Camk-2 gene and most of its exon/intron structure, Camk-2 locus is mapped to the proximal region of mouse chromosome 11; Mus musculus [Karls 1992]
- expressed in a wheat cell-free system; Homo sapiens [Masaoka 2008]
- expressed in bacteria as a glutathione S-transferase fusion protein; Rattus norvegicus [Picciotto 1993]
- expressed in COS-1 cells; Mus musculus [Gaines 2008]
- expressed in COS-7 and CHO cells; Rattus norvegicus [Gangopadhyay 2008]
- expressed in Escherichia coli; Homo sapiens [Kitani 1994]
- expressed in Escherichia coli BL21(DE3) cells; Homo sapiens [Hoda 2016]
- expressed in Escherichia coli BL21(DE3)pLysE cells; Coprinopsis cinerea [Yamashita 2018]
- expressed in GT1-7 cells; Homo sapiens [Yamamoto 2005]
- expressed in HEK-293 cells; Rattus norvegicus [Saneyoshi 2008]
- expressed in HEK-293T cells; Gallus gallus [Perez-Garcia 2008]
- expressed in the LXSN retroviral expression vector M28248; Homo sapiens [Si 2008]
- expression in COS cells; Mus musculus [Backs 2008]
- expression in COS-7 cells; Rattus norvegicus [Tokumitsu 1995]
- expression in Escherichia coli; Medicago sativa, Caenorhabditis elegans, Homo sapiens [Davletova 2001, Hoffman 2011, Kukimoto-Niino 2011, Jameel 2017]
- expression in Jurkat cells, co-expression with human CARMA1, T-cell receptor engagement redistributes CaMKII to the immune synapse in an activation-dependent manner; Homo sapiens [Ishiguro 2006]
- expression in Sf9 cells; Mus musculus [Hoffman 2011]
- expression of CaMKIalpha in COS-7 cells with localization in the Golgi apparatus and the plasma membrane; Rattus norvegicus [Takemoto-Kimura 2003]
- expression of CaMKII in HEK-293 cells, and expression of CaMKII in cultured neurons using lentiviral transfection, co-expression of protein substrates; Homo sapiens [Tsui 2006]
- expression of CaMKII N-terminal catalytic fragment comprising residues 1-290 in Jurkat cells; Rattus norvegicus [Ishiguro 2007]
- expression of CPK-1 in Escherichia coli as N-terminally His-tagged enzyme with a thrombin cleavage site; Arabidopsis thaliana [Christodoulou 2004]
- expression of FLAG-tagged CaMKIV in 293A cells; Mus musculus, Homo sapiens [Anderson 2004, Chow 2005]
- expression of GFP-tagged wild-type and mutant CaMKII in neuronal cultures and in HEK-293 cells, pH-dependent, Ca2+/calmodulin-dependent, reversible enzyme clustering by self-association of the recombinant CaMKII, which might be hindered by autophosphorylation at Thr286, mechanism, overview; Rattus norvegicus [Hudmon 2005]
- expression of GST-tagged CaMKI in Escherichia coli; Rattus norvegicus [Uboha 2007]
- expression of HA-tagged wild-type CaM-KIalpha, CaM-K IV, and CaM-K IIalpha, and CaM-K Ialpha mutant K49A, and constitutively active CaM-K Ialpha truncation mutant residues 1-293 in HEK293 cells, Escherichia coli, and Sf9 insect cells; Rattus norvegicus [Song 2004]
- expression of the cmk1 cDNA in bacteria and yeast; Schizosaccharomyces pombe [Rasmussen 2000]
- expression of wild-type and mutant CaMKI and CaMKIV in cultured neurons; Mus musculus [Kamata 2007a]
- expression of wild-type and mutant CL3 in COS-7 cells, expression of HA- or GFP-tagged wild-type CL3 in cortical neurons; Mus musculus [Takemoto-Kimura 2007]
- functional cytoplasmic co-expression of wild-type CaMKII with vimentin-NR2B, a construct of a vimentin peptide containing Ser82 fused to the NMDA receptor 2B subunit, an interaction partner of CaMKII, in HEK-293 cells, translocation of the Vin-NR2B construct to the membrane is regulated by lipid rafts resulting in reduced phosphorylation by CaMKII; Homo sapiens [Tsui 2005]
- gene camk-1, sequence comparisons and phylogenetic analysis; Neurospora crassa [Kumar 2014]
- gene camk-2, sequence comparisons and phylogenetic analysis; Neurospora crassa [Kumar 2014]
- gene camk-3, sequence comparisons and phylogenetic analysis; Neurospora crassa [Kumar 2014]
- gene camk-4, sequence comparisons and phylogenetic analysis; Neurospora crassa [Kumar 2014]
- gene Camk2g, recombinant expression in isozyme CaMKIIgamma-deficient mouse eggs and complementation by 80%, quantitative real-time RT-PCR expression analysis; Mus musculus [Medvedev 2014]
- gene CMK1, real-time RT-PCR expression analysis; Candida albicans [Ding 2014]
- gene CMK2, real-time RT-PCR expression analysis; Candida albicans [Ding 2014]
- gene is most likely located within the region of bands q21 to q23 of chromosome 5; Mus musculus [Sikela 1989]
- genes CpkA, CpkB, and CpkC, DNA and amino acid sequence determination and analysis, expression analysis, phylogenetic tree; Parastagonospora nodorum [Solomon 2006]
- isolation and sequencing of cDNA; Homo sapiens [Bland 1994]
- isolation of cDNA; Rattus norvegicus, Drosophila melanogaster [Tobimatsu 1989, Cho 1991]
- isozyme CaM-KI LiKbeta, DNA and amino acid sequence determination and analysis, overexpression of a constitutively active CaM-KI LiKbeta mutant inhibits cell division in frog embryos, and causes severe changes in HeLa cell morphology; Xenopus laevis [Saneyoshi 2003]
- isozyme CaM-KIalpha, DNA and amino acid sequence determination and analysis, overexpression of a constitutively active CaM-KIalpha mutant inhibits cell division in frog embryos, and causes severe changes in HeLa cell morphology; Xenopus laevis [Saneyoshi 2003]
- organization and analysis of the complete rat calmodulin-dependent protein kinase IV gene; Rattus norvegicus [Sun 1995]
- overexpression of CaMKII isozyme alpha and truncated mutant CaMKII/290 in PC-12 cells; Rattus norvegicus [Calderilla-Barbosa 2006]
- overexpression of isozyme CaMKIIdeltaC in transgenic mouse myocytes or in rabbit myocytes using adenoviral transfection, affects on Ca2+ influx, Ca2+ current, and inhibition of Ca2+ channel inhibition through phosphorylation, overview; Mus musculus [Maier 2007]
- recombinant expression in TsA-201 cells, the recombinant enzyme interacts and co-localizes with the presynaptic N-type voltage-dependent calcium channel (Cav2.2) and induces in TsA-201 cell line an increase of calcium current mediated by this channel; Homo sapiens [Nafzger 2016]
- recombinant expression of CAMKIIalpha; Xenopus laevis [Gentzel 2015]
- recombinant expression of CAMKIIbeta; Xenopus laevis [Gentzel 2015]
- recombinant expression of GST-tagged CaMKIIalpha in HEK-293 cells; Rattus norvegicus [Coultrap 2014]
- recombinant expression of GST-tagged wild-type enzyme 1-293 and GST-tagged mutant K49E enzyme 1-293 in Escherichia coli strain JM109; Rattus norvegicus [Fujiwara 2016]
- recombinant expression of MBP-fusion wild-type enzyme and of His-tagged mutant enzymes in Escherichia coli strain BL21 (DE3), expression of recombinant GST-tagged wild-type enzyme in Escherichia coli strain Rosetta (DE3), recombinant expression of the kinase domain of CCaMK alone gives rise to spontaneous nodulation 8 weeks after root transformation, but in the absence of rhizobia; Medicago truncatula [Miller 2013]
- sequence of the cDNA for the alpha subunit; Mus musculus [Hanley 1989]
- transient and stable overexpression of isozyme CaMKIIdelta in rabbit and mouse ventricular myocytes leading to a Ca2+-depdnent shift in voltage dependence of Na+ channel availability, enhanced intermediate inactivation, and slowed recovery from inactivation; Mus musculus [Wagner 2006]
- transient co-expression of CaMKIV, MEF-2, and Cabin1 in murine T-cell hybridoma DO11.10, MEF-2 activation of gene transcription is inhibited by Cabin1, the inhibition is reversed by CaMKIV; Homo sapiens [Pan 2005]
- transient expression of CAMKIIdelta in HEK-293T cells, pull-down assay by FLAG-tagged proteins Arrb2 and Dvl2; Xenopus laevis [Gentzel 2015]
- transient expression of CAMKIIgamma in HEK-293T cells, pull-down assay by FLAG-tagged proteins Arrb2 and Dvl2; Xenopus laevis [Gentzel 2015]
- wild-type alpha, beta, and chimera constructs are generated using the vectors pBluescript, pcDNA3 and pEGFP-C1; Mammalia [Deguchi 2008]

Enzyme: EC 2.7.11.17: Ca2+/calmodulin-dependent protein kinase.

References:
[Schulman 1985] Schulman, H.; Kuret, J.; Bennett Jefferson, A.; Nose, P.S.; Spitzer, K.H. Ca2+/calmodulin-dependent microtubule-associated protein 2 kinase: broad substrate specificity and multifunctional potential in diverse tissues (1985), Biochemistry, 24, 5320-5327.
[Boulton 1991] Boulton, T.G.; Gregory, J.S.; Cobb, M.H. Purification and properties of extracellular signal-regulated kinase 1, an insulin-stimulated microtubule-associated protein 2 kinase (1991), Biochemistry, 30, 278-286.
[Hoshi 1989] Hoshi, M.; Nishida, E.; Sakai, H. Characterization of a mitogen-activated, Ca2+-sensitive microtubule-associated protein-2 kinase (1989), Eur. J. Biochem., 184, 477-486.
[Sturgill 1988] Sturgill, T.W.; Ray, L.B.; Erikson, E.; Maller, J.L. Insulin-stimulated MAP-2 kinase phosphorylates and activates ribosomal protein S6 kinase II (1988), Nature, 334, 715-718.
[Tokumitsu 1995] Tokumitsu, H.; Enslen, H.; Soderling, T.R. Characterization of a Ca2+/calmodulin-dependent protein kinase cascade. Molecular cloning and expression of calcium/calmodulin-dependent protein kinase kinase (1995), J. Biol. Chem., 270, 19320-19324.
[Sikela 1989] Sikela, J.M.; Law, M.L.; Kao, F.T.; Hartz, J.A.; Wei, Q.; Hahn, W.E. Chromosomal localization of the human gene for brain Ca2+/calmodulin-dependent protein kinase type IV (1989), Genomics, 4, 21-27.
[Hanley 1989] Hanley, R.M.; Payne, M.E.; Cruzalegui, F.; Christenson, M.A.; Means, A.R. Sequence of the cDNA for the alpha subunit of calmodulin kinase II from mouse brain (1989), Nucleic Acids Res., 17, 3992.
[Sun 1995] Sun, Z.; Means, R.L.; LeMagueresse, B.; Means, A.R. Organization and analysis of the complete rat calmodulin-dependent protein kinase IV gene (1995), J. Biol. Chem., 270, 29507-29514.
[Tobimatsu 1989] Tobimatsu, T.; Fujisawa, H. Tissue-specific expression of four types of rat calmodulin-dependent protein kinase II mRNAs (1989), J. Biol. Chem., 264, 17907-17912.
[Ohya 1991] Ohya, Y.; Kawasaki, H.; Suzuki, K.; Londesborough, J.; Anraku, Y. Two yeast genes encoding calmodulin-dependent protein kinases. Isolation, sequencing and bacterial expressions of CMK1 and CMK2 (1991), J. Biol. Chem., 266, 12784-12794.
[Karls 1992] Karls, U.; Muller, U.; Gilbert, D.J.; Copeland, N.G.; Jenkins, N.A.; Harbers, K. Structure, expression, and chromosome location of the gene for the beta subunit of brain-specific Ca2+/calmodulin-dependent protein kinase II identified by transgene integration in an embryonic lethal mouse mutant (1992), Mol. Cell. Biol., 12, 3644-3652.
[Cho 1991] Cho, K.O.; Wall, J.B.; Pugh, P.C.; Ito, M.; Mueller, S.A.; Kennedy, M.B. The alpha subunit of type II Ca2+/calmodulin-dependent protein kinase is highly conserved in Drosophila (1991), Neuron, 7, 439-450.
[Bland 1994] Bland, M.M.; Monroe, R.S.; Ohmstede, C.A. The cDNA sequence and characterization of the Ca2+/calmodulin-dependent protein kinase-Gr from human brain and thymus (1994), Gene, 142, 191-197.
[Kitani 1994] Kitani, T.; Okuno, S.; Fujisawa, H. cDNA cloning and expression of human calmodulin-dependent protein kinase IV (1994), J. Biochem., 115, 637-640.
[Cho 1994] Cho, F.S.; Phillips, K.S.; Bogucki, B.; Weaver, T.E. Characterization of a rat cDNA clone encoding calcium/calmodulin-dependent protein kinase I (1994), Biochim. Biophys. Acta, 1224, 156-160.
[Goldberg 1996] Goldberg, J.; Nairn, A.C.; Kuriyan, J. Structural basis for the autoinhibition of calcium/calmodulin-dependent protein kinase I (1996), Cell, 84, 875-887.
[Picciotto 1993] Picciotto, M.R.; Czernik, A.J.; Nairn, A.C. Calcium/calmodulin-dependent protein kinase I. cDNA cloning and identification of autophosphorylation site (1993), J. Biol. Chem., 268, 26512-26521.
[Davletova 2001] Davletova, S.; Meszaros, T.; Miskolczi, P.; Oberschall, A.; Torok, K.; Magyar, Z.; Dudits, D.; Deak, M. Auxin and heat shock activation of a novel member of the calmodulin like domain protein kinase gene family in cultured alfalfa cells (2001), J. Exp. Bot., 52, 215-221.
[Rasmussen 2000] Rasmussen, C.D. Cloning of a calmodulin kinase I homologue from Schizosaccharomyces pombe (2000), J. Biol. Chem., 275, 685-690.
[Scott-Woo 1988] Scott-Woo, G.C.; Walsh, M.P. Autophosphorylation of smooth-muscle caldesmon (1988), Biochem. J., 252, 463-472.
[Ngai 1984] Ngai, P.K.; Walsh, M.P. Inhibition of smooth muscle actin-activated myosin Mg2+-ATPase activity by caldesmon (1984), J. Biol. Chem., 259, 13656-13659.
[Ngai 1985] Ngai, P.K.; Walsh, M.P. Properties of caldesmon isolated from chicken gizzard (1985), Biochem. J., 230, 695-707.
[Ikebe 1990] Ikebe, M.; Reardon, S.; Scott-Woo, G.C.; Zhou, Z.; Koda, Y. Purification and characterization of calmodulin-dependent multifunctional protein kinase from smooth muscle: isolation of caldesmon kinase (1990), Biochemistry, 29, 11242-11248.
[Nakamura 2005] Nakamura, A.; Hanyuda, Y.; Okagaki, T.; Takagi, T.; Kohama, K. A calmodulin-dependent protein kinase from lower eukaryote Physarum polycephalum (2005), Biochem. Biophys. Res. Commun., 328, 838-844.
[Yamauchi 2005] Yamauchi, T. Neuronal Ca2+/calmodulin-dependent protein kinase II - discovery, progress in a quarter of a century, and perspective: implication for learning and memory (2005), Biol. Pharm. Bull., 28, 1342-1354.
[Toscano 2005] Toscano, C.D.; O'Callaghan, J.P.; Guilarte, T.R. Calcium/calmodulin-dependent protein kinase II activity and expression are altered in the hippocampus of Pb2+-exposed rats (2005), Brain Res., 1044, 51-58.
[Saneyoshi 2003] Saneyoshi, T.; Kume, S.; Mikoshiba, K. Calcium/calmodulin-dependent protein kinase I in Xenopus laevis (2003), Comp. Biochem. Physiol. B, 134B, 499-507.
[Pan 2005] Pan, F.; Means, A.R.; Liu, J.O. Calmodulin-dependent protein kinase IV regulates nuclear export of Cabin1 during T-cell activation (2005), EMBO J., 24, 2104-2113.
[Ishikawa 2003] Ishikawa, Y.; Tokumitsu, H.; Inuzuka, H.; Murata-Hori, M.; Hosoya, H.; Kobayashi, R. Identification and characterization of novel components of a Ca2+/calmodulin-dependent protein kinase cascade in HeLa cells (2003), FEBS Lett., 550, 57-63.
[Song 2004] Song, T.; Hatano, N.; Horii, M.; Tokumitsu, H.; Yamaguchi, F.; Tokuda, M.; Watanabe, Y. Calcium/calmodulin-dependent protein kinase I inhibits neuronal nitric-oxide synthase activity through serine 741 phosphorylation (2004), FEBS Lett., 570, 133-137.
[Takemoto-Kimura 2003] Takemoto-Kimura, S.; Terai, H.; Takamoto, M.; Ohmae, S.; Kikumura, S.; Segi, E.; Arakawa, Y.; Furuyashiki, T.; Narumiya, S.; Bito, H. Molecular cloning and characterization of CLICK-III/CaMKIg, a novel membrane-anchored neuronal Ca2+/calmodulin-dependent protein kinase (CaMK) (2003), J. Biol. Chem., 278, 18597-18605.
[Oh 2004] Oh, J.S.; Manzerra, P.; Kennedy, M.B. Regulation of the neuron-specific Ras GTPase-activating protein, synGAP, by Ca2+/calmodulin-dependent protein kinase II (2004), J. Biol. Chem., 279, 17980-17988.
[Christodoulou 2004] Christodoulou, J.; Malmendal, A.; Harper, J.F.; Chazin, W.J. Evidence for differing roles for each lobe of the calmodulin-like domain in a calcium-dependent protein kinase (2004), J. Biol. Chem., 279, 29092-29100.
[Anderson 2004] Anderson, K.A.; Noeldner, P.K.; Reece, K.; Wadzinski, B.E.; Means, A.R. Regulation and function of the calcium/calmodulin-dependent protein kinase IV/protein serine/threonine phosphatase 2A signaling complex (2004), J. Biol. Chem., 279, 31708-31716.
[Chow 2005] Chow, F.A.; Anderson, K.A.; Noeldner, P.K.; Means, A.R. The autonomous activity of calcium/calmodulin-dependent protein kinase IV is required for its role in transcription (2005), J. Biol. Chem., 280, 20530-20538.
[Robison 2005] Robison, A.J.; Bass, M.A.; Jiao, Y.; MacMillan, L.B.; Carmody, L.C.; Bartlett, R.K.; Colbran, R.J. Multivalent interactions of calcium/calmodulin-dependent protein kinase II with the postsynaptic density proteins NR2B, densin-180, and alpha-actinin-2 (2005), J. Biol. Chem., 280, 35329-35336.
[Tsui 2005] Tsui, J.; Inagaki, M.; Schulman, H. Calcium/calmodulin-dependent protein kinase II (CaMKII) localization acts in concert with substrate targeting to create spatial restriction for phosphorylation (2005), J. Biol. Chem., 280, 9210-9216.
[D'Souza 2003] D'Souza, J.S.; Johri, M.M. Purification and characterization of a Ca2+-dependent/calmodulin-stimulated protein kinase from moss chloronema cells (2003), J. Biosci., 28, 223-233.
[Nishimura 2003] Nishimura, H.; Sakagami, H.; Uezu, A.; Fukunaga, K.; Watanabe, M.; Kondo, H. Cloning, characterization and expression of two alternatively splicing isoforms of Ca2+/calmodulin-dependent protein kinase Ig in the rat brain (2003), J. Neurochem., 85, 1216-1227.
[Yamamoto 2005] Yamamoto, H.; Hiragami, Y.; Murayama, M.; Ishizuka, K.; Kawahara, M.; Takashima, A. Phosphorylation of tau at serine 416 by Ca2+/calmodulin-dependent protein kinase II in neuronal soma in brain (2005), J. Neurochem., 94, 1438-1447.
[Hudmon 2005] Hudmon, A.; Lebel, E.; Roy, H.; Sik, A.; Schulman, H.; Waxham, M.N.; De Koninck, P. A mechanism for Ca2+/calmodulin-dependent protein kinase II clustering at synaptic and nonsynaptic sites based on self-association (2005), J. Neurosci., 25, 6971-6983.
[Li 2005] Li, H.; Aluko, R.E. Kinetics of the inhibition of calcium/calmodulin-dependent protein kinase II by pea protein-derived peptides (2005), J. Nutr. Biochem., 16, 656-662.
[Dhillon 2003] Dhillon, N.K.; Sharma, S.; Khuller, G.K. Biochemical characterization of Ca2+/calmodulin dependent protein kinase from Candida albicans (2003), Mol. Cell. Biochem., 252, 183-191.
[Ma 2004] Ma, L.; Liang, S.; Jones, R.L.; Lu, Y.T. Characterization of a novel calcium/calmodulin-dependent protein kinase from tobacco (2004), Plant Physiol., 135, 1280-1293.
[Maier 2007] Maier, L.S.; Bers, D.M. Role of Ca2+/calmodulin-dependent protein kinase (CaMK) in excitation-contraction coupling in the heart (2007), Cardiovasc. Res., 73, 631-640.
[Tsui 2006] Tsui, J.; Malenka, R.C. Substrate localization creates specificity in calcium/calmodulin-dependent protein kinase II signaling at synapses (2006), J. Biol. Chem., 281, 13794-13804.
[Wagner 2006] Wagner, S.; Dybkova, N.; Rasenack, E.C.; Jacobshagen, C.; Fabritz, L.; Kirchhof, P.; Maier, S.K.; Zhang, T.; Hasenfuss, G.; Brown, J.H.; Bers, D.M.; Maier, L.S. Ca2+/calmodulin-dependent protein kinase II regulates cardiac Na+ channels (2006), J. Clin. Invest., 116, 3127-3138.
[Calderilla-Barbosa 2006] Calderilla-Barbosa, L.; Ortega, A.; Cisneros, B. Phosphorylation of dystrophin Dp71d by Ca2+/calmodulin-dependent protein kinase II modulates the Dp71d nuclear localization in PC12 cells (2006), J. Neurochem., 98, 713-722.
[Uboha 2007] Uboha, N.V.; Flajolet, M.; Nairn, A.C.; Picciotto, M.R. A calcium- and calmodulin-dependent kinase Ialpha/microtubule affinity regulating kinase 2 signaling cascade mediates calcium-dependent neurite outgrowth (2007), J. Neurosci., 27, 4413-4423.
[Ishiguro 2006] Ishiguro, K.; Green, T.; Rapley, J.; Wachtel, H.; Giallourakis, C.; Landry, A.; Cao, Z.; Lu, N.; Takafumi, A.; Goto, H.; Daly, M.J.; Xavier, R.J. Ca2+/calmodulin-dependent protein kinase II is a modulator of CARMA1-mediated NF-kappaB activation (2006), Mol. Cell. Biol., 26, 5497-5508.
[Ishiguro 2007] Ishiguro, K.; Ando, T.; Goto, H.; Xavier, R. Bcl10 is phosphorylated on Ser138 by Ca2+/calmodulin-dependent protein kinase II (2007), Mol. Immunol., 44, 2095-2100.
[Solomon 2006] Solomon, P.S.; Rybak, K.; Trengove, R.D.; Oliver, R.P. Investigating the role of calcium/calmodulin-dependent protein kinases in Stagonospora nodorum (2006), Mol. Microbiol., 62, 367-381.
[Takemoto-Kimura 2007] Takemoto-Kimura, S.; Ageta-Ishihara, N.; Nonaka, M.; Adachi-Morishima, A.; Mano, T.; Okamura, M.; Fujii, H.; Fuse, T.; Hoshino, M.; Suzuki, S.; Kojima, M.; Mishina, M.; Okuno, H.; Bito, H. Regulation of dendritogenesis via a lipid-raft-associated Ca2+/calmodulin-dependent protein kinase CLICK-III/CaMKIgamma (2007), Neuron, 54, 755-770.
[Kamata 2007a] Kamata, A.; Sakagami, H.; Tokumitsu, H.; Sanda, M.; Owada, Y.; Fukunaga, K.; Kondo, H. Distinct developmental expression of two isoforms of Ca2+/calmodulin-dependent protein kinase kinases and their involvement in hippocampal dendritic formation (2007), Neurosci. Lett., 423, 143-148.
[Kamata 2007b] Kamata, A.; Sakagami, H.; Tokumitsu, H.; Owada, Y.; Fukunaga, K.; Kondo, H. Spatiotemporal expression of four isoforms of Ca2+/calmodulin-dependent protein kinase I in brain and its possible roles in hippocampal dendritic growth (2007), Neurosci. Res., 57, 86-97.
[Gangopadhyay 2008] Gangopadhyay, S.S.; Gallant, C.; Sundberg, E.J.; Lane, W.S.; Morgan, K.G. Regulation of Ca2+/calmodulin kinase II by a small C-terminal domain phosphatase (2008), Biochem. J., 412, 507-516.
[Si 2008] Si, J.; Collins, S.J. Activated Ca2+/calmodulin-dependent protein kinase IIgamma is a critical regulator of myeloid leukemia cell proliferation (2008), Cancer Res., 68, 3733-3742.
[Gaines 2008] Gaines, P.; Lamoureux, J.; Marisetty, A.; Chi, J.; Berliner, N. A cascade of Ca(2+)/calmodulin-dependent protein kinases regulates the differentiation and functional activation of murine neutrophils (2008), Exp. Hematol., 36, 832-844.
[Masaoka 2008] Masaoka, T.; Nishi, M.; Ryo, A.; Endo, Y.; Sawasaki, T. The wheat germ cell-free based screening of protein substrates of calcium/calmodulin-dependent protein kinase II delta (2008), FEBS Lett., 582, 1795-1801.
[Perez-Garcia 2008] Perez-Garcia, M.J.; Gou-Fabregas, M.; de Pablo, Y.; Llovera, M.; Comella, J.X.; Soler, R.M. Neuroprotection by neurotrophic factors and membrane depolarization is regulated by calmodulin kinase IV (2008), J. Biol. Chem., 283, 4133-4144.
[Suzuki 2008] Suzuki, T.; Du, F.; Tian, Q.B.; Zhang, J.; Endo, S. Ca2+/calmodulin-dependent protein kinase IIalpha clusters are associated with stable lipid rafts and their formation traps PSD-95 (2008), J. Neurochem., 104, 596-610.
[Backs 2008] Backs, J.; Backs, T.; Bezprozvannaya, S.; McKinsey, T.A.; Olson, E.N. Histone deacetylase 5 acquires calcium/calmodulin-dependent kinase II responsiveness by oligomerization with histone deacetylase 4 (2008), Mol. Cell. Biol., 28, 3437-3445.
[Saneyoshi 2008] Saneyoshi, T.; Wayman, G.; Fortin, D.; Davare, M.; Hoshi, N.; Nozaki, N.; Natsume, T.; Soderling, T.R. Activity-dependent synaptogenesis: regulation by a CaM-kinase kinase/CaM-kinase I/betaPIX signaling complex (2008), Neuron, 57, 94-107.
[Deguchi 2008] Deguchi, A.; Hata, M.; Uhara, T.; Yamauchi, T. Domain structure responsible for the different properties between alpha and beta Ca2+/calmodulin-dependent protein kinase II analyzed by their chimera enzymes (2008), Brain Res., 1238, 1-11.
[Luo 2008] Luo, F.; Yang, C.; Chen, Y.; Shukla, P.; Tang, L.; Wang, L.X.; Wang, Z.J. Reversal of chronic inflammatory pain by acute inhibition of Ca2+/calmodulin-dependent protein kinase II (2008), J. Pharmacol. Exp. Ther., 325, 267-275.
[Huynh 2011] Huynh, Q.K.; Pagratis, N. Kinetic mechanisms of Ca++/calmodulin dependent protein kinases (2011), Arch. Biochem. Biophys., 506, 130-136.
[Hoffman 2011] Hoffman, L.; Stein, R.A.; Colbran, R.J.; Mchaourab, H.S. Conformational changes underlying calcium/calmodulin-dependent protein kinase II activation (2011), EMBO J., 30, 1251-1262.
[Nimura 2010] Nimura, T.; Sugiyama, Y.; Sueyoshi, N.; Shigeri, Y.; Ishida, A.; Kameshita, I. A minimum size homologue of Ca2+/calmodulin-dependent protein kinase IV naturally occurring in zebrafish (2010), J. Biochem., 147, 857-865.
[Coultrap 2010] Coultrap, S.J.; Buard, I.; Kulbe, J.R.; DellAcqua, M.L.; Bayer, K.U. CaMKII autonomy is substrate-dependent and further stimulated by Ca2+/calmodulin (2010), J. Biol. Chem., 285, 17930-17937.
[Kukimoto-Niino 2011] Kukimoto-Niino, M.; Yoshikawa, S.; Takagi, T.; Ohsawa, N.; Tomabechi, Y.; Terada, T.; Shirouzu, M.; Suzuki, A.; Lee, S.; Yamauchi, T.; Okada-Iwabu, M.; Iwabu, M.; Kadowaki, T.; Minokoshi, Y.; Yokoyama, S. Crystal structure of the Ca2+/calmodulin-dependent protein kinase kinase in complex with the inhibitor STO-609 (2011), J. Biol. Chem., 286, 22570-22579.
[Kumar 2014] Kumar, R.; Tamuli, R. Calcium/calmodulin-dependent kinases are involved in growth, thermotolerance, oxidative stress survival, and fertility in Neurospora crassa (2014), Arch. Microbiol., 196, 295-305.
[Ding 2014] Ding, X.; Yu, Q.; Zhang, B.; Xu, N.; Jia, C.; Dong, Y.; Chen, Y.; Xing, L.; Li, M. The type II Ca2+/calmodulin-dependent protein kinases are involved in the regulation of cell wall integrity and oxidative stress response in Candida albicans (2014), Biochem. Biophys. Res. Commun., 446, 1073-1078.
[Naz 2016a] Naz, H.; Shahbaaz, M.; Bisetty, K.; Islam, A.; Ahmad, F.; Hassan, M.I. Effect of pH on the structure, function, and stability of human calcium/calmodulin-dependent protein kinase IV: combined spectroscopic and MD simulation studies (2016), Biochem. Cell Biol., 94, 221-228.
[Nafzger 2016] Nafzger, S.; Rougier, J.S. Calcium/calmodulin-dependent serine protein kinase CASK modulates the L-type calcium current (2016), Cell Calcium, 61, 10-21.
[Medvedev 2014] Medvedev, S.; Stein, P.; Schultz, R.M. Specificity of calcium/calmodulin-dependent protein kinases in mouse egg activation (2014), Cell Cycle, 13, 1482-1488.
[Fischer 2013] Fischer, T.H.; Herting, J.; Tirilomis, T.; Renner, A.; Neef, S.; Toischer, K.; Ellenberger, D.; Foerster, A.; Schmitto, J.D.; Gummert, J.; Schoendube, F.A.; Hasenfuss, G.; Maier, L.S.; Sossalla, S. Ca2+/calmodulin-dependent protein kinase II and protein kinase A differentially regulate sarcoplasmic reticulum Ca2+ leak in human cardiac pathology (2013), Circulation, 128, 970-981.
[Magupalli 2013] Magupalli, V.; Mochida, S.; Yan, J.; Jiang, X.; Westenbroek, R.; Nairn, A.; Scheuer, T.; Catterall, W. Ca2+-independent activation of Ca2+/Calmodulin-dependent protein kinase II bound to the C-terminal domain of CaV2.1 calcium channels (2013), J. Biol. Chem., 288, 4637-4648.
[Coultrap 2014] Coultrap, S.J.; Bayer, K.U. Nitric oxide induces Ca2+-independent activity of the Ca2+/calmodulin-dependent protein kinase II (CaMKII) (2014), J. Biol. Chem., 289, 19458-19465.
[Fujiwara 2016] Fujiwara, Y.; Kawaguchi, Y.; Fujimoto, T.; Kanayama, N.; Magari, M.; Tokumitsu, H. Differential AMP-activated protein kinase (AMPK) recognition mechanism of Ca2+/calmodulin-dependent protein kinase kinase isoforms (2016), J. Biol. Chem., 291, 13802-13808.
[Gentzel 2015] Gentzel, M.; Schille, C.; Rauschenberger, V.; Schambony, A. Distinct functionality of dishevelled isoforms on Ca2+/calmodulin-dependent protein kinase 2 (CamKII) in Xenopus gastrulation (2015), Mol. Biol. Cell, 26, 966-977.
[Miller 2013] Miller, J.B.; Pratap, A.; Miyahara, A.; Zhou, L.; Bornemann, S.; Morris, R.J.; Oldroyd, G.E. Calcium/calmodulin-dependent protein kinase is negatively and positively regulated by calcium, providing a mechanism for decoding calcium responses during symbiosis signaling (2013), Plant Cell, 25, 5053-5066.
[Yamashita 2018] Yamashita, M.; Sueyoshi, N.; Yamada, H.; Katayama, S.; Senga, Y.; Takenaka, Y.; Ishida, A.; Kameshita, I.; Shigeri, Y. Characterization of CoPK02, a Ca2+/calmodulin-dependent protein kinase in mushroom Coprinopsis cinerea (2018), Biosci. Biotechnol. Biochem., 82, 1335-1343 .
[Jameel 2017] Jameel, E.; Naz, H.; Khan, P.; Tarique, M.; Kumar, J.; Mumtazuddin, S.; Ahamad, S.; Islam, A.; Ahmad, F.; Hoda, N.; Hassan, M. Design, synthesis, and biological evaluation of pyrimidine derivatives as potential inhibitors of human calcium/calmodulin-dependent protein kinase IV (2017), Chem. Biol. Drug Des., 89, 741-754 .
[Hoda 2016] Hoda, N.; Naz, H.; Jameel, E.; Shandilya, A.; Dey, S.; Hassan, M.; Ahmad, F.; Jayaram, B. Curcumin specifically binds to the human calcium-calmodulin-dependent protein kinase IV Fluorescence and molecular dynamics simulation studies (2016), J. Biomol. Struct. Dyn., 34, 572-584 .